SEY1 (SGD:S000005691)
GO-CAM causal activity model. Organism: Saccharomyces cerevisiae S288C.

Annotated activities:
- SEY1 has GTPase activity [PMID 19665976]
- SEY1 acts in membrane organization [PMID 12427979]
- SEY1 acts in endoplasmic reticulum membrane fusion [PMID 22508509]
- SEY1 acts in endoplasmic reticulum organization [PMID 22508509]
Other statements:
- SEY1 (located in cell periphery) [PMID 26928762]
- SEY1 (located in cellular bud) [PMID 26928762]
- SEY1 (located in cortical endoplasmic reticulum) [PMID 19665976]
- SEY1 (located in cytoplasm) [PMID 14562095]
- SEY1 (located in endoplasmic reticulum) [PMID 19665976]